Enzyme: Transferred to 2.7.11.3
EC 2.7.1.110
Class: Transferases > Transferring phosphorus-containing groups > Phosphotransferases with an alcohol group as acceptor

Comment:
  Transferred entry: dephospho-[reductase kinase] kinase. Now EC 2.7.11.3, dephospho-[reductase kinase] kinase

History:
  EC 2.7.1.110 created 1984, deleted 2005
